A compound

[Properties]
* Formula: C20H34O5
* Exact mass: 354.2406
* Mol weight: 354.48

[Pathways]
* Arachidonic acid metabolism (map00590)

[Classification]
* Lipids > FA  Fatty acyls > FA03 Eicosanoids > FA0311 Isoprostanes

The compound described above: 9,11,15-Trihydroxy-prosta-5,13-dien-1-oic acid
KEGG compound C13809
Also called: 8-Isoprostaglandin F2alpha; 8-Isoprostane; 8-epi-Prostaglandin F2alpha

[Cross-references]
* PubChem: 854054
* LIPIDMAPS: LMFA03110001
* NIKKAJI: J493.589F
